Organism: Methanosphaera stadtmanae (strain ATCC 43021 / DSM 3091 / JCM 11832 / MCB-3)

Member: 3-phosphoshikimate 1-carboxyvinyltransferase, gene aroA (Msp_0498), UniProt Q2NH05, EC 2.5.1.19
  3-phosphoshikimate + phosphoenolpyruvate => 5-O-(1-carboxyvinyl)-3-phosphoshikimate + phosphate [RHEA:21256]
  Location: Cytoplasm
  Function: Catalyzes the transfer of the enolpyruvyl moiety of phosphoenolpyruvate (PEP) to the 5-hydroxyl of shikimate-3-phosphate (S3P) to produce enolpyruvyl shikimate-3-phosphate and inorganic phosphate.
  Evidence for the pathway: by sequence model

Sub-pathway: chorismate from D-erythrose 4-phosphate and phosphoenolpyruvate
Step 3 of 7: 3-dehydroquinate dehydratase, gene aroD (Msp_0577), UniProt Q2NGS8, EC 4.2.1.10
  3-dehydroquinate = 3-dehydroshikimate + H2O [RHEA:21096]
  Function: Involved in the third step of the chorismate pathway, which leads to the biosynthesis of aromatic amino acids. Catalyzes the cis-dehydration of 3-dehydroquinate (DHQ) and introduces the first double bond of the aromatic ring to yield 3-dehydroshikimate.
  Evidence for the pathway: by sequence model
Step 4 of 7: Shikimate dehydrogenase (NADP(+)), gene aroE (Msp_0647), UniProt Q2NGK8, EC 1.1.1.25
  shikimate + NADP(+) = 3-dehydroshikimate + NADPH + H(+) [RHEA:17737]
  Evidence for the pathway: by sequence model
Step 7 of 7: Chorismate synthase, gene aroC (Msp_0579), UniProt Q2NGS6, EC 4.2.3.5
  5-O-(1-carboxyvinyl)-3-phosphoshikimate = chorismate + phosphate [RHEA:21020]
  Cofactors: FMNH2
  Function: Catalyzes the anti-1,4-elimination of the C-3 phosphate and the C-6 proR hydrogen from 5-enolpyruvylshikimate-3-phosphate (EPSP) to yield chorismate, which is the branch point compound that serves as the starting substrate for the three terminal pathways of aromatic amino acid biosynthesis. This reaction introduces a second double bond into the aromatic ring system.
  Evidence for the pathway: by sequence model

Pathway: chorismate biosynthesis (metabolic intermediate biosynthesis) in Methanosphaera stadtmanae (strain ATCC 43021 / DSM 3091 / JCM 11832 / MCB-3).
